MNXR203063: reaction in the MetaNetX namespace

Reaction: H(+) (MNXM1) + ADP (MNXM40333) + L-arginine (MNXM739527) + phosphate (MNXM9) = ATP (MNXM3) + NH4(+) (MNXM729302) + L-citrulline (MNXM732471)
Mass and charge balanced.
Compounds:
- H(+) (MNXM1; mnx:PROTON), H, charge 1, SMILES [H+]
- ADP (MNXM40333; chebi:456216), C10H12N5O10P2, charge -3, SMILES NC1=NC=NC2=C1N=CN2[C@@H]1O[C@H](COP(=O)([O-])OP(=O)([O-])[O-])[C@@H](O)[C@H]1O
- L-arginine (MNXM739527; chebi:32682), C6H15N4O2, charge 1, SMILES NC(=[NH2+])NCCC[C@H]([NH3+])C(=O)[O-]
- phosphate (MNXM9; chebi:43474), HO4P, charge -2, SMILES [H]OP(=O)([O-])[O-]
- ATP (MNXM3; chebi:30616), C10H12N5O13P3, charge -4, SMILES NC1=NC=NC2=C1N=CN2[C@@H]1O[C@H](COP(=O)([O-])OP(=O)([O-])OP(=O)([O-])[O-])[C@@H](O)[C@H]1O
- NH4(+) (MNXM729302; chebi:28938), H4N, charge 1, SMILES [H][N+]([H])([H])[H]
- L-citrulline (MNXM732471; chebi:57743), C6H13N3O3, charge 0, SMILES NC(=O)NCCC[C@H]([NH3+])C(=O)[O-]

The same reaction in each source database:
- Rhea 79571: L-arginine + ADP + phosphate + H(+) = L-citrulline + NH4(+) + ATP
